Organism: Homo sapiens
Source: miRTarBase
Content: experimentally tested microRNA to target interactions; genes are those of the organism named

Weak evidence from HITS-CLIP, PMID 19536157 (8):
POU6F2, ZNF224, ARK2C, MTRF1L, CENPN, FRK, LLPH, ABAT

Weak evidence from HITS-CLIP, PMID 21572407 (1):
- YWHAB (tyrosine 3-monooxygenase/tryptophan 5-monooxygenase activation protein beta)

Weak evidence from HITS-CLIP, PMID 23313552 (3):
PRICKLE4, ATP5MC1, USP9Y

Weak evidence from HITS-CLIP, PMID 23824327 (32):
XKR6, WWC2, DEFB105B, DTHD1, MYO18A, RBMXL1, ZNF550, ARSB, CCS, OTUD7B, GRK3, ATG10, TIMM10B, MGAT5, DDX19A, PRKX, CHCHD5, CMKLR1, CCL16, IKZF2, PRDM10, KCNB1, DEFB105A, EMP2, SRRM4,
GSTCD, SAMD12, NPRL3, KCNJ6, GATAD1, TMEM67, MYOCD

Weak evidence from HITS-CLIP, PMID 27418678 (18):
- PVR (PVR cell adhesion molecule)
- NKAIN1 (sodium/potassium transporting ATPase interacting 1)
- TRABD2A (TraB domain containing 2A)
- PTPN14 (protein tyrosine phosphatase non-receptor type 14)
- MAP3K13 (mitogen-activated protein kinase kinase kinase 13)
- C21orf91 (chromosome 21 open reading frame 91)
- PARD3 (par-3 family cell polarity regulator)
- MYO10 (myosin X)
- DUSP18 (dual specificity phosphatase 18)
- VAPA (VAMP associated protein A)
- RND2 (Rho family GTPase 2)
- TEX22 (testis expressed 22)
- TTYH1 (tweety family member 1)
- PPM1K (protein phosphatase, Mg2+/Mn2+ dependent 1K)
- WNT2B (Wnt family member 2B)
- CNDP1 (carnosine dipeptidase 1)
- PITX1 (paired like homeodomain 1)
- YAE1 (YAE1 maturation factor of ABCE1)

Weak evidence from PAR-CLIP, PMID 20371350 (8):
- KCNJ2 (potassium inwardly rectifying channel subfamily J member 2)
- HNRNPC (heterogeneous nuclear ribonucleoprotein C)
- EEF2 (eukaryotic translation elongation factor 2)
- CHMP3 (charged multivesicular body protein 3)
- LSM12 (LSM12 homolog)
- RNF103-CHMP3 (RNF103-CHMP3 readthrough)
- RCC2 (regulator of chromosome condensation 2)
- CCDC9B (coiled-coil domain containing 9B)

Weak evidence from PAR-CLIP, PMID 21572407 (5):
UBXN2A ZNF275 GATA6 ZIC5 MESD

Weak evidence from PAR-CLIP, PMID 22012620 (3):
HTR7, MDM2, PDZD8

Weak evidence from PAR-CLIP, PMID 23446348 (6):
EN2, OGT, H2AC11, HNRNPU, COX6B1, PIM1

Weak evidence from PAR-CLIP, PMID 23592263 (10):
- ADM (adrenomedullin)
- CALU (calumenin)
- EIF1AX (eukaryotic translation initiation factor 1A X-linked)
- FNDC3A (fibronectin type III domain containing 3A)
- H3C14 (H3 clustered histone 14)
- H3C15 (H3 clustered histone 15)
- HAND2 (heart and neural crest derivatives expressed 2)
- KRT8 (keratin 8)
- SACK1G (scaffolding CK1 anchoring protein G)
- ZNF384 (zinc finger protein 384)

Weak evidence from PAR-CLIP, PMID 26701625 (3):
ATRX ONECUT3 SLC16A1

Weak evidence from PAR-CLIP, PMID 27292025 (2):
FAM184B, P2RY10

microRNA: hsa-miR-7850-5p
